MNXR143063: Puromycin exchange

Reaction: puromycin (MNXM733828) [side 1] = puromycin (MNXM733828) [side 2]
Mass and charge balanced. Transport between compartments.
Compounds:
- puromycin (MNXM733828; chebi:60255), C22H30N7O5, charge 1, SMILES COC1=CC=C(C[C@H]([NH3+])C(=O)N[C@H]2[C@@H](O)[C@H](N3C=NC4=C3N=CN=C4N(C)C)O[C@@H]2CO)C=C1

The same reaction in each source database:
- BiGG EX_pur_e (Puromycin exchange): Puromycin C22H30N7O5 [model boundary] = Puromycin C22H30N7O5 [extracellular]
